PPP1R7: pathway-derived functional interactions
Reactome functional interaction network. Organism: Homo sapiens.

- PPP1R7 is acted on by [expression control] TP53.